Possible Homo sapiens genes, matched automatically to the figure's text: NOS2, NOS1, NOS3, SGCB, HMOX1

Caption: Role of HO-1/CO in hypertension. As Ang II in blood stream causes hypertension, chronic exposure of Ang II in spontaneously hypertensive rats induces hypertension. CO, like NO, activates sGC and cGMP pathway and can open potassium channels in VSMCs. This reduces vascular contractility and BP. Hypertension increases soluble VEGFs, soluble endoglins, and tumor necrosis factor-α, accompanied by low level of HO-1 activity. Upregulating HO-1 expression in myofibroblasts and infiltrated inflammatory cells reduces BP. Upregulation of aortic HO-1 protects tissue damage from high BP by reducing inflammatory response. HO-1 inducers or HO-1 gene/CO delivery may efficiently protect tissue damages by vascular inflammation and vascular remodeling. Ang II, angiotensin II; BP, blood pressure; sGC, soluble guanylyl cyclase; VEGF, vascular endothelial growth factor; VSMC, vascular SMC.
Paper: Heme Oxygenase in the Regulation of Vascular Biology: From Molecular Mechanisms to Therapeutic Opportunities. Young-Myeong Kim, et al. Antioxid Redox Signal. 2011 Jan 1;14(1):137-167. PMC2988629, F7
Pathway figure: Role of HO-1/CO in hypertension
